Automatic matches of the figure's words to Homo sapiens gene names (unchecked): MIR186, HGF, CTNNB1, STAT3

Caption: EXO-mediated signaling hierarchy in pulmonary fibrosis. Schematic overview of the major signaling pathways involved in EXO-mediated regulation of pulmonary fibrosis. TGF-β/Smad signaling is presented as the central fibrogenic axis, with reciprocal crosstalk involving the Wnt/β-catenin, MAPK, and inflammatory signaling pathways. The figure further illustrates how distinct pro-fibrotic and anti-fibrotic EXO cargos influence fibroblast activation, myofibroblast differentiation, and extracellular matrix deposition
Paper: Exosomes as Disease-Informed Nanoplatforms for Pulmonary Fibrosis: From Pathogenic Signaling to Precision Diagnosis and Therapy. Jeong Min Lee, et al. Pharmaceutics. 2026 Jun;18(6). PMC13305416, F3
Pathway figure: EXO-mediated signaling hierarchy in pulmonary fibrosis
